Transcription factor: Mcm3 (minichromosome maintenance complex component 3)
Species: Mus musculus
Database: TRRUST v2
Content: regulatory links found by sentence-based text mining and checked by hand

Targets, direction not stated (1):
- Il4 (interleukin 4): PMID 10069428
